Pathway: NF-kappa B signaling pathway - Homo sapiens (human)
KEGG pathway hsa04064
Organism: Homo sapiens (human) (Eukaryotes > Animals > Mammals > Primates)
Class: Environmental Information Processing > Signal transduction

Nuclear factor-kappa B (NF-kappa B) is the generic name of a family of transcription factors that function as dimers and regulate genes involved in immunity, inflammation and cell survival. There are several pathways leading to NF-kappa B-activation. The canonical pathway is induced by tumour necrosis factor-alpha (TNF-alpha), interleukin-1 (IL-1) or byproducts of bacterial and viral infections. This pathway relies on IKK- mediated IkappaB-alpha phosphorylation on Ser32 and 36, leading to its degradation, which allows the p50/p65 NF-kappa B dimer to enter the nucleus and activate gene transcription. Atypical pathways are IKK-independent and rely on phosphorylation of IkappaB-alpha on Tyr42 or on Ser residues in IkappaB-alpha PEST domain. The non-canonical pathway is triggered by particular members of the TNFR superfamily, such as lymphotoxin-beta (LT-beta) or BAFF. It involves NIK and IKK-alpha-mediated p100 phosphorylation and processing to p52, resulting in nuclear translocation of p52/RelB heterodimers.

[Interactions and regulation]
- ZAP70 activates LAT by phosphorylation.
- LAT activates PLCG1.
- PRKCQ activates CARD10/CARD14/CARD11 by phosphorylation.
- IL1B activates IL1R1.
- IL1R1 activates the complex of IRAK1/IRAK4 + MYD88 + TRAF6.
- The complex of IRAK1/IRAK4 + MYD88 + TRAF6 activates the complex of TAB1/TAB2/TAB3 + MAP3K7.
- IGH binds SYK.
- SYK activates BTK by phosphorylation.
- The complex of BTK + BLNK activates PLCG2.
- PRKCB activates CARD10/CARD14/CARD11 by phosphorylation.
- TNF activates TNFRSF1A.
- TNFRSF1A activates the complex of TRAF2/TRAF5 + RIPK1 + TRADD.
- The complex of TRAF2/TRAF5 + RIPK1 + TRADD activates the complex of TAB1/TAB2/TAB3 + MAP3K7.
- EDA activates EDAR.
- EDAR binds EDARADD.
- EDARADD binds TRAF6.
- TRAF6 activates the complex of TAB1/TAB2/TAB3 + MAP3K7.
- EDA activates EDA2R.
- EDA2R binds the complex of TRAF3 + TRAF6.
- The complex of TRAF3 + TRAF6 activates the complex of TAB1/TAB2/TAB3 + MAP3K7.
- BIRC2/BIRC3 ubiquitinates RIPK1.
- CYLD inhibits TRAF6.
- MAP3K7 activates IKBKB by phosphorylation.
- IKBKB phosphorylates NFKBIA.
- NFKBIA dissociates from the complex of NFKB1 + RELA.
- The complex of NFKB1 + RELA induces expression of BIRC2/BIRC3, XIAP, BCL2L1, BCL2, GADD45G/GADD45A/GADD45B, TRAF1/TRAF2, BCL2A1, NFKB2, CXCL8, IL1B, TNF, TNFAIP3, NFKBIA, PTGS2, CCL4L1/CCL4/CCL4L2, CXCL1/CXCL2/CXCL3 and VCAM1.
- NFKB1 induces expression of CFLAR.
- CD14 activates TLR4.
- TLR4 activates the complex of TIRAP + MYD88 and the complex of TICAM2 + TICAM1.
- The complex of TICAM2 + TICAM1 activates the complex of RIPK1 + TRAF6.
- The complex of RIPK1 + TRAF6 activates the complex of TAB1/TAB2/TAB3 + MAP3K7.
- The complex of TIRAP + MYD88 activates the complex of IRAK1/IRAK4 + TRAF6.
- The complex of IRAK1/IRAK4 + TRAF6 activates the complex of TAB1/TAB2/TAB3 + MAP3K7.
- TRIM25 ubiquitinates RIGI.
- RIGI activates TRAF2/TRAF6.
- TRAF2/TRAF6 activates the complex of TAB1/TAB2/TAB3 + MAP3K7.
- PPP1R13L inhibits RELA.
- CD40LG activates CD40.
- CD40 binds TRAF6 and the complex of TRAF2 + TRAF3.
- The complex of TRAF2 + TRAF3 activates MAP3K14.
- MAP3K14 activates CHUK by phosphorylation.
- CHUK activates NFKB2 by phosphorylation.
- BIRC2/BIRC3 ubiquitinates TRAF3.
- CSNK2A1 group (CSNK2A1, CSNK2A2, CSNK2B, CSNK2A3) phosphorylates NFKBIA.
- NFKBIA dissociates from the complex of NFKB1 + RELA.
- The complex of NFKB1 + RELA induces expression of BCL2L1 and BCL2A1.
- NFKBIA dissociates from the complex of NFKB1 + RELA.
- The complex of NFKB1 + RELA induces expression of PLAU and BCL2L1.
- TNFSF11 activates TNFRSF11A.
- TNFRSF11A binds the complex of TRAF6 + TRAF2.
- The complex of TRAF6 + TRAF2 activates MAP3K14 and the complex of TAB1/TAB2/TAB3 + MAP3K7.
- The complex of LTA + LTB activates LTBR.
- LTBR binds the complex of TRAF2 + TRAF5 and the complex of TRAF2 + TRAF3.
- The complex of TRAF2 + TRAF5 activates MAP3K14.
- MAP3K14 activates the complex of TAB1/TAB2/TAB3 + MAP3K7.
- The complex of TRAF2 + TRAF3 activates MAP3K14.
- TNFSF14 activates LTBR.
- TNFSF13B activates TNFRSF13C.
- TNFRSF13C binds the complex of TRAF2 + TRAF3.
- The complex of TRAF2 + TRAF3 activates MAP3K14 and BTK.
- BTK activates the complex of IKBKG + CHUK + IKBKB.
- EDA2R binds the complex of TRAF3 + TRAF6.
- The complex of TRAF3 + TRAF6 activates MAP3K14.
- The complex of RELB + NFKB2 induces expression of CCL13, CCL19, CCL21, CXCL12, TNFSF13B and ICAM1.

[Genes]
- IGH (102723407): immunoglobulin heavy variable 4-38-2-like [K06856]
- TAB1 (10454): TGF-beta activated kinase 1 (MAP3K7) binding protein 1 [K04403]
- TNFSF13B (10673): TNF superfamily member 13b [K05476]
- PPP1R13L (10848): protein phosphatase 1 regulatory subunit 13 like [K27356]
- MALT1 (10892): MALT1 paracaspase [K07369; EC 3.4.22.-]
- GADD45G (10912): growth arrest and DNA damage inducible gamma [K04402]
- EDAR (10913): ectodysplasin A receptor [K05162]
- TIRAP (114609): TIR domain containing adaptor protein [K05403]
- CHUK (1147): component of inhibitor of nuclear factor kappa B kinase complex [K04467; EC 2.7.11.10]
- TNFRSF13C (115650): TNF receptor superfamily member 13C [K05151]
- EDARADD (128178): EDAR associated via death domain [K23324]
- PARP1 (142): poly(ADP-ribose) polymerase 1 [K24070; EC 2.4.2.30]
- CSNK2A1 (1457): casein kinase 2 alpha 1 [K03097; EC 2.7.11.1]
- CSNK2A2 (1459): casein kinase 2 alpha 2 [K03097; EC 2.7.11.1]
- CSNK2B (1460): casein kinase 2 beta [K03115]
- TICAM1 (148022): TIR domain containing adaptor molecule 1 [K05842]
- CYLD (1540): CYLD lysine 63 deubiquitinase [K08601; EC 3.4.19.12]
- GADD45A (1647): growth arrest and DNA damage inducible alpha [K04402]
- EDA (1896): ectodysplasin A [K05480]
- ERC1 (23085): ELKS/RAB6-interacting/CAST family member 1 [K16072]
- TAB2 (23118): TGF-beta activated kinase 1 (MAP3K7) binding protein 2 [K04404]
- RIGI (23586): RNA sensor RIG-I [K12646; EC 5.6.2.6]
- LY96 (23643): lymphocyte antigen 96 [K05400]
- TAB3 (257397): TGF-beta activated kinase 1 (MAP3K7) binding protein 3 [K12793]
- LAT (27040): linker for activation of T cells [K07362]
- CSNK2A3 (283106): casein kinase 2 alpha 3 [K03097; EC 2.7.11.1]
- CXCL1 (2919): C-X-C motif chemokine ligand 1 [K05505]
- CXCL2 (2920): C-X-C motif chemokine ligand 2 [K05505]
- CXCL3 (2921): C-X-C motif chemokine ligand 3 [K05505]
- BLNK (29760): B cell linker [K07371]
- CARD10 (29775): caspase recruitment domain family member 10 [K20912]
- BIRC2 (329): baculoviral IAP repeat containing 2 [K16060]
- BIRC3 (330): baculoviral IAP repeat containing 3 [K16060]
- XIAP (331): X-linked inhibitor of apoptosis [K04725; EC 2.3.2.27]
- ICAM1 (3383): intercellular adhesion molecule 1 [K06490]
- TICAM2 (353376): TIR domain containing adaptor molecule 2 [K05409]
- IKBKB (3551): inhibitor of nuclear factor kappa B kinase subunit beta [K07209; EC 2.7.11.10]
- IL1B (3553): interleukin 1 beta [K04519]
- IL1R1 (3554): interleukin 1 receptor type 1 [K04386]
- CXCL8 (3576): C-X-C motif chemokine ligand 8 [K10030]
- IRAK1 (3654): interleukin 1 receptor associated kinase 1 [K04730; EC 2.7.11.1]
- CCL4L1 (388372): C-C motif chemokine ligand 4 like 1 [K12964]
- LBP (3929): lipopolysaccharide binding protein [K05399]
- LCK (3932): LCK proto-oncogene, Src family tyrosine kinase [K05856; EC 2.7.10.2]
- LTA (4049): lymphotoxin alpha [K05468]
- LTB (4050): lymphotoxin beta [K03157]
- LTBR (4055): lymphotoxin beta receptor [K03159]
- LYN (4067): LYN proto-oncogene, Src family tyrosine kinase [K05854; EC 2.7.10.2]
- MYD88 (4615): MYD88 innate immune signal transduction adaptor [K04729]
- GADD45B (4616): growth arrest and DNA damage inducible beta [K04402]
- ATM (472): ATM serine/threonine kinase [K04728; EC 2.7.11.1]
- NFKB1 (4790): nuclear factor kappa B subunit 1 [K02580]
- NFKB2 (4791): nuclear factor kappa B subunit 2 [K04469]
- NFKBIA (4792): NFKB inhibitor alpha [K04734]
- IRAK4 (51135): interleukin 1 receptor associated kinase 4 [K04733; EC 2.7.11.1]
- PIAS4 (51588): protein inhibitor of activated STAT 4 [K16065; EC 2.3.2.27]
- PLAU (5328): plasminogen activator, urokinase [K01348; EC 3.4.21.73]
- PLCG1 (5335): phospholipase C gamma 1 [K01116; EC 3.1.4.11]
- PLCG2 (5336): phospholipase C gamma 2 [K05859; EC 3.1.4.11]
- PIDD1 (55367): p53-induced death domain protein 1 [K10130]
- PRKCB (5579): protein kinase C beta [K19662; EC 2.7.11.13]
- PRKCQ (5588): protein kinase C theta [K18052; EC 2.7.11.13]
- PTGS2 (5743): prostaglandin-endoperoxide synthase 2 [K11987; EC 1.14.99.1]
- BCL2 (596): BCL2 apoptosis regulator [K02161]
- BCL2A1 (597): BCL2 related protein A1 [K02162]
- RELA (5970): RELA proto-oncogene, NF-kB subunit [K04735]
- RELB (5971): RELB proto-oncogene, NF-kB subunit [K09253]
- BCL2L1 (598): BCL2 like 1 [K04570]
- EDA2R (60401): ectodysplasin A2 receptor [K05163]
- CCL4 (6351): C-C motif chemokine ligand 4 [K12964]
- CCL13 (6357): C-C motif chemokine ligand 13 [K16595]
- CCL19 (6363): C-C motif chemokine ligand 19 [K05512]
- CCL21 (6366): C-C motif chemokine ligand 21 [K16062]
- CXCL12 (6387): C-X-C motif chemokine ligand 12 [K10031]
- SYK (6850): spleen associated tyrosine kinase [K05855; EC 2.7.10.2]
- MAP3K7 (6885): mitogen-activated protein kinase kinase kinase 7 [K04427; EC 2.7.11.25]
- BTK (695): Bruton tyrosine kinase [K07370; EC 2.7.10.2]
- TLR4 (7099): toll like receptor 4 [K10160]
- TNF (7124): tumor necrosis factor [K03156]
- TNFAIP3 (7128): TNF alpha induced protein 3 [K11859; EC 3.4.19.12]
- TNFRSF1A (7132): TNF receptor superfamily member 1A [K03158]
- TRAF1 (7185): TNF receptor associated factor 1 [K03172]
- TRAF2 (7186): TNF receptor associated factor 2 [K03173; EC 2.3.2.27]
- TRAF3 (7187): TNF receptor associated factor 3 [K03174]
- TRAF5 (7188): TNF receptor associated factor 5 [K09849]
- TRAF6 (7189): TNF receptor associated factor 6 [K03175; EC 2.3.2.27]
- UBE2I (7329): ubiquitin conjugating enzyme E2 I [K10577]
- VCAM1 (7412): vascular cell adhesion molecule 1 [K06527]
- ZAP70 (7535): zeta chain of T cell receptor associated protein kinase 70 [K07360; EC 2.7.10.2]
- TRIM25 (7706): tripartite motif containing 25 [K10652; EC 2.3.2.27]
- CARD14 (79092): caspase recruitment domain family member 14 [K20913]
- CARD11 (84433): caspase recruitment domain family member 11 [K07367]
- IKBKG (8517): inhibitor of nuclear factor kappa B kinase regulatory subunit gamma [K07210]
- TNFSF11 (8600): TNF superfamily member 11 [K05473]
- TRADD (8717): TNFRSF1A associated via death domain [K03171]
- RIPK1 (8737): receptor interacting serine/threonine kinase 1 [K02861; EC 2.7.11.1]
- TNFSF14 (8740): TNF superfamily member 14 [K05477]
- TNFRSF11A (8792): TNF receptor superfamily member 11a [K05147]
- CFLAR (8837): CASP8 and FADD like apoptosis regulator [K04724]
- BCL10 (8915): BCL10 immune signaling adaptor [K07368]
- MAP3K14 (9020): mitogen-activated protein kinase kinase kinase 14 [K04466; EC 2.7.11.25]
- CD14 (929): CD14 molecule [K04391]
- CCL4L2 (9560): C-C motif chemokine ligand 4 like 2 [K12964]
- CD40 (958): CD40 molecule [K03160]
- CD40LG (959): CD40 ligand [K03161]

[Compounds on the reference map, across all species]
Calcium cation; Diacylglycerol; D-myo-Inositol 1,4,5-trisphosphate

[Network elements]
- TNF-NFKB signaling pathway (N00151): TNF -> TNFRSF1A -> (RIPK1+TRADD+TRAF2/5) -> (TAB1/2/3+TAK1) -> IKK -> NFKBIA -> NFKB
- CD40-NFKB signaling pathway (N00505): CD40LG -> CD40 -> (TRAF2+TRAF3) -> NIK -> IKKA -> (NFKB2+RELB)
- LIGHT-HVEM-NFKB signaling pathway (N00559): TNFSF14 -> TNFRSF14 -> TRAF2/5 -> IKK -> NFKBIA -> NFKB
- EDA-EDAR signaling pathway (N01797): EDA -> (EDAR+EDARADD+TRAF6) -> (MAP3K7+TAB2)
- TNFSF11-TNFRSF11A signaling pathway (N01798): TNFSF11 -> TNFRSF11A -> TRAF2/5/6

[Drugs]
- Etanercept (USAN/INN); Thalidomide (JAN/USP/INN); Iguratimod (JAN/INN); Ardenermin (USAN); Belimumab (USAN); Lenalidomide (JAN/USAN/INN); Lenercept (USAN/INN); Onercept (USAN/INN); Pegsunercept (USAN); Toralizumab (USAN/INN); Mifamurtide (USAN); Rilonacept (USAN/INN); Tasonermin (INN); Baminercept (USAN/INN); Briobacept (USAN); Fostamatinib (USAN); Fostamatinib disodium (USAN); Olaparib (JAN/USAN/INN); Lenalidomide hydrate (JAN); Talazoparib tosylate (USAN); Letolizumab (USAN/INN); Tibulizumab (USAN/INN); Entospletinib (USAN/INN); Fenebrutinib (USAN/INN); Branebrutinib (USAN); Opinercept (INN); Mivavotinib (USAN/INN); Mivavotinib citrate (USAN); Rilzabrutinib (JAN/USAN/INN); Rozibafusp alfa (USAN/INN); Ianalumab (USAN/INN); Elsubrutinib (USAN/INN); Orelabrutinib (USAN/INN); Zimlovisertib (USAN); Edasalonexent (USAN/INN); Tolebrutinib (JAN/USAN/INN); Remibrutinib (JAN/USAN/INN); Eclitasertib (USAN/INN); Edralbrutinib (USAN/INN); Emavusertib (USAN/INN); Emavusertib hydrochloride (USAN); Evobrutinib (USAN/INN); Nemtabrutinib (USAN/INN); Emavusertib mesylate (USAN); Emavusertib maleate (USAN); Emavusertib phosphate (USAN); emavusertib tosylate (USAN); Quisovalimab (USAN/INN); Adakitug (USAN); Flizasertib (USAN/INN); Ocadusertib (USAN); Oditrasertib (USAN/INN); Sovleplenib (USAN/INN); Saruparib (USAN/INN); Lartesertib (USAN/INN); Abiprubart (USAN/INN); Senaparib (INN)

[Related pathways]
- Proteasome; Calcium signaling pathway; Cytokine-cytokine receptor interaction; Ubiquitin mediated proteolysis; Apoptosis; Osteoclast differentiation; Toll-like receptor signaling pathway; RIG-I-like receptor signaling pathway; T cell receptor signaling pathway; B cell receptor signaling pathway

[References]
- Oeckinghaus A et al. Crosstalk in NF-kappaB signaling pathways. Nat Immunol 12:695-708 (2011) doi:10.1038/ni.2065
- Gloire G and Piette J. Redox regulation of nuclear post-translational modifications during NF-kappaB activation. Antioxid Redox Signal 11:2209-22 (2009) doi:10.1089/ARS.2009.2463
- Perkins ND. Integrating cell-signalling pathways with NF-kappaB and IKK function. Nat Rev Mol Cell Biol 8:49-62 (2007) doi:10.1038/nrm2083
- Lindstrom TM and Bennett PR. The role of nuclear factor kappa B in human labour. Reproduction 130:569-81 (2005) doi:10.1530/rep.1.00197
- Razani B et al. Non-canonical NF-kappaB signaling activation and regulation: principles and perspectives. Immunol Rev 244:44-54 (2011) doi:10.1111/j.1600-065X.2011.01059.x
- Sun SC. Non-canonical NF-kappaB signaling pathway. Cell Res 21:71-85 (2011) doi:10.1038/cr.2010.177
- Neumann M and Naumann M. Beyond IkappaBs: alternative regulation of NF-kappaB activity. FASEB J 21:2642-54 (2007) doi:10.1096/fj.06-7615rev
- Verhelst K et al. Regulation of TNF-induced NF-kappaB activation by different cytoplasmic ubiquitination events. Cytokine Growth Factor Rev 22:277-86 (2011) doi:10.1016/j.cytogfr.2011.11.002
- Rickert RC et al. Signaling by the tumor necrosis factor receptor superfamily in B-cell biology and disease. Immunol Rev 244:115-33 (2011) doi:10.1111/j.1600-065X.2011.01067.x
- Naude PJ et al. Tumor necrosis factor receptor cross-talk. FEBS J 278:888-98 (2011) doi:10.1111/j.1742-4658.2011.08017.x
- Grivennikov SI et al. Intracellular signals and events activated by cytokines of the tumor necrosis factor superfamily: From simple paradigms to complex mechanisms. Int Rev Cytol 252:129-61 (2006) doi:10.1016/S0074-7696(06)52002-9
- Wada T et al. RANKL-RANK signaling in osteoclastogenesis and bone disease. Trends Mol Med 12:17-25 (2006) doi:10.1016/j.molmed.2005.11.007
- Schulze-Luehrmann J and Ghosh S. Antigen-receptor signaling to nuclear factor kappa B. Immunity 25:701-15 (2006) doi:10.1016/j.immuni.2006.10.010
- Weil R and Israel A. T-cell-receptor- and B-cell-receptor-mediated activation of NF-kappaB in lymphocytes. Curr Opin Immunol 16:374-81 (2004) doi:10.1016/j.coi.2004.03.003
- Siebenlist U et al. Control of lymphocyte development by nuclear factor-kappaB. Nat Rev Immunol 5:435-45 (2005) doi:10.1038/nri1629
- Lucas PC et al. NF-kappaB signaling in lymphocytes: a new cast of characters. J Cell Sci 117:31-9 (2004) doi:10.1242/jcs.00904
- Khan WN. B cell receptor and BAFF receptor signaling regulation of B cell homeostasis. J Immunol 183:3561-7 (2009) doi:10.4049/jimmunol.0800933
- Vallabhapurapu S and Karin M. Regulation and function of NF-kappaB transcription factors in the immune system. Annu Rev Immunol 27:693-733 (2009) doi:10.1146/annurev.immunol.021908.132641
- Hacker H and Karin M. Regulation and function of IKK and IKK-related kinases. Sci STKE 2006:re13 (2006) doi:10.1126/stke.3572006re13
- Sabatel H et al. Importance of PIKKs in NF-kappaB activation by genotoxic stress. Biochem Pharmacol 82:1371-83 (2011) doi:10.1016/j.bcp.2011.07.105
- Miyamoto S. Nuclear initiated NF-kappaB signaling: NEMO and ATM take center stage. Cell Res 21:116-30 (2011) doi:10.1038/cr.2010.179
- Brzoska K and Szumiel I. Signalling loops and linear pathways: NF-kappaB activation in response to genotoxic stress. Mutagenesis 24:1-8 (2009) doi:10.1093/mutage/gen056
- Wu ZH and Miyamoto S. Many faces of NF-kappaB signaling induced by genotoxic stress. J Mol Med (Berl) 85:1187-202 (2007) doi:10.1007/s00109-007-0227-9
- Maelfait J and Beyaert R. Emerging role of ubiquitination in antiviral RIG-I signaling. Microbiol Mol Biol Rev 76:33-45 (2012) doi:10.1128/MMBR.05012-11
- Ware CF. Targeting lymphocyte activation through the lymphotoxin and LIGHT pathways. Immunol Rev 223:186-201 (2008) doi:10.1111/j.1600-065X.2008.00629.x
- Schneider K et al. Lymphotoxin and LIGHT signaling pathways and target genes. Immunol Rev 202:49-66 (2004) doi:10.1111/j.0105-2896.2004.00206.x
- Remouchamps C et al. Biology and signal transduction pathways of the Lymphotoxin-alphabeta/LTbetaR system. Cytokine Growth Factor Rev 22:301-10 (2011) doi:10.1016/j.cytogfr.2011.11.007
- Liu S and Chen ZJ. Expanding role of ubiquitination in NF-kappaB signaling. Cell Res 21:6-21 (2011) doi:10.1038/cr.2010.170
- Skaug B et al. The role of ubiquitin in NF-kappaB regulatory pathways. Annu Rev Biochem 78:769-96 (2009) doi:10.1146/annurev.biochem.78.070907.102750
- Wertz IE and Dixit VM. Signaling to NF-kappaB: regulation by ubiquitination. Cold Spring Harb Perspect Biol 2:a003350 (2010) doi:10.1101/cshperspect.a003350
- Karin M and Lin A. NF-kappaB at the crossroads of life and death. Nat Immunol 3:221-7 (2002) doi:10.1038/ni0302-221
- Lin A and Karin M. NF-kappaB in cancer: a marked target. Semin Cancer Biol 13:107-14 (2003) doi:10.1016/S1044-579X(02)00128-1
- Morlon A et al. TAB2, TRAF6 and TAK1 are involved in NF-kappaB activation induced by the TNF-receptor, Edar and its adaptator Edaradd. Hum Mol Genet 14:3751-7 (2005) doi:10.1093/hmg/ddi405
- Sadier A et al. The ectodysplasin pathway: from diseases to adaptations. Trends Genet 30:24-31 (2014) doi:10.1016/j.tig.2013.08.006
- Verhelst K et al. XEDAR activates the non-canonical NF-kappaB pathway. Biochem Biophys Res Commun 465:275-80 (2015) doi:10.1016/j.bbrc.2015.08.019
- McDaniel DK et al. Emerging Roles for Noncanonical NF-kappaB Signaling in the Modulation of Inflammatory Bowel Disease Pathobiology. Inflamm Bowel Dis 22:2265-79 (2016) doi:10.1097/MIB.0000000000000858
- Mikkola ML and Thesleff I. Ectodysplasin signaling in development. Cytokine Growth Factor Rev 14:211-24 (2003) doi:10.1016/S1359-6101(03)00020-0
- Hu Y et al. Caspase cleavage of iASPP potentiates its ability to inhibit p53 and NF-kappaB. Oncotarget 6:42478-90 (2015) doi:10.18632/oncotarget.6478
